Tryptanthrine
KEGG compound C10742

## Properties
- Formula: C15H8N2O2
- Exact mass: 248.0586
- Mol weight: 248.24

## Classification
- Phytochemical compounds > Alkaloids > Alkaloids derived from tryptophan and anthranilic acid > Quinazoline alkaloids

## Cross-references
- CAS: 13220-57-0
- PubChem: 12925
- ChEBI: 9768
- KNApSAcK: C00002200
- J-GLOBAL: J13.589E
